triphenyl phosphate
Oryzias latipes, Comparative Toxicogenomics Database, MeSH C005445

Triphenyl phosphate results in decreased expression of mRNA:
- ACHE, GAP43, SHH (PMID 27146889)

Triphenyl phosphate results in decreased activity of protein:
- ACHE (PMID 27146889)

Effects on cell and tissue processes:
- triphenyl phosphate affects embryo development, in Embryo, Nonmammalian (PMID 27146889)
- triphenyl phosphate results in decreased hatching, in Embryo, Nonmammalian, Ovum (PMID 27146889)
- triphenyl phosphate affects locomotion involved in locomotory behavior, in Embryo, Nonmammalian (PMID 27146889)
- triphenyl phosphate results in decreased oviposition, in Ovum (PMID 34725835)
- [triphenyl phosphate affects the susceptibility to Testosterone] which results in increased positive regulation of intracellular estrogen receptor signaling pathway, in Tissues (PMID 28728110)
- triphenyl phosphate results in increased positive regulation of intracellular estrogen receptor signaling pathway, in Tissues (PMID 28728110)
- triphenyl phosphate affects regulation of heart rate, in Embryo, Nonmammalian (PMID 27146889)
- triphenyl phosphate affects swimming, in Embryo, Nonmammalian (PMID 27146889)
